Organism: Homo sapiens
Source: CollecTRI2
Regulator class: candidate transcription cofactor
Content: signed links from curated resources and from text mining of abstracts (ExTRI2); counts in brackets are statements of an increase or a decrease

Activated targets (1):
- FGFR2 (fibroblast growth factor receptor 2): ExTRI2; PMID 34551773, 10366448

Targets with no sign in the literature, given a positive sign by the database's default rules (2):
- FGFR3 (fibroblast growth factor receptor 3): ExTRI2; PMID 10366448
- FGFR1 (fibroblast growth factor receptor 1): ExTRI2; PMID 10366448

Regulator: TACC2 (transforming acidic coiled-coil containing protein 2)
